Antibiotic JI-20A <=> Gentamicin C1a
KEGG reaction R11302

[Equation]
Antibiotic JI-20A <=> Gentamicin C1a

[Compounds]
* Gentamicin C1a (C00908, C19H39N5O7)
* Antibiotic JI-20A (C17704, C19H39N5O9)

[Substrate-product pairs]
* Gentamicin C1a / Antibiotic JI-20A (RC03411)

[Pathways]
* Neomycin, kanamycin and gentamicin biosynthesis (map00524)
* Biosynthesis of secondary metabolites (map01110)

[Orthologs]
* aminoglycoside phosphotransferase (genP, gntI, K20598)

[Comment]
* incomplete reaction
* 3'-phosphorylation + 3',4'-bisdehydroxylation
